sulfite oxidation I

Source: MetaCyc pathway diagram

Processes:
1. H2O + 2 an oxidized c-type cytochrome + sulfite => sulfate + 2 a reduced c-type cytochrome + 2 H+
   catalysed by: sulfite dehydrogenase; sulfite dehydrogenase (SorB, SorA) (needs or is activated by heme d, Mo2+, heme b) (inhibited by sulfate); sulfite dehydrogenase (needs or is activated by Mo2+, heme c, heme b) (inhibited by chloride, phosphate, sulfate); sulfite dehydrogenase [plasma membrane]; sulfite dehydrogenase (sulfite dehydrogenase β subunit, sulfite dehydrogenase α subunit, sulfite dehydrogenase γ subunit) (inhibited by iodoacetate, arsenite, N-ethylmaleimide, Hg2+)

Identifier: PWY-5276
